A KEGG ortholog group

Pathways
* Mitophagy - animal (map04137)
* Autophagy - animal (map04140)
* Protein processing in endoplasmic reticulum (map04141)
* Integrated stress response (ISR) signaling pathway (map04156)
* Apoptosis (map04210)
* Apoptosis - fly (map04214)
* Non-alcoholic fatty liver disease (map04932)
* Alzheimer disease (map05010)
* Parkinson disease (map05012)
* Amyotrophic lateral sclerosis (map05014)
* Prion disease (map05020)
* Pathways of neurodegeneration - multiple diseases (map05022)
* Lipid and atherosclerosis (map05417)

Diseases
* Wolcott-Rallison syndrome (H00766)

Functional classification
* KEGG Orthology (KO) > Brite Hierarchies > Protein families: metabolism > Protein kinases
* KEGG Orthology (KO) > Brite Hierarchies > Protein families: genetic information processing > Translation factors
* Enzymes > 2. Transferases > 2.7  Transferring phosphorus-containing groups > 2.7.11  Protein-serine/threonine kinases > 2.7.11.1  non-specific serine/threonine protein kinase
* Protein kinases > Serine/threonine kinases: Other > PEK family [OT]
* Translation factors > Eukaryotic type > Initiation factors > Initiation associated factors

Name of this ortholog: eukaryotic translation initiation factor 2-alpha kinase 3
KEGG ortholog K08860
Symbol: EIF2AK3, PERK
EC: 2.7.11.1

Genes in model organisms
* Homo sapiens (human): EIF2AK3
* Mus musculus (house mouse): Eif2ak3
* Drosophila melanogaster (fruit fly): PEK
* Caenorhabditis elegans (nematode): pek-1
* Rattus norvegicus (rat): Eif2ak3
* Danio rerio (zebrafish): pkz, eif2ak3

Cross-references
* GO: 0004694

References
* Schroder M and Kaufman RJ. Divergent roles of IRE1alpha and PERK in the unfolded protein response. Curr Mol Med 6:5-36 (2006) doi:10.2174/156652406775574569
* Baltzis D et al. The eIF2alpha kinases PERK and PKR activate glycogen synthase kinase 3 to promote the proteasomal degradation of p53. J Biol Chem 282:31675-87 (2007) doi:10.1074/jbc.M704491200
* Shi Y et al. Characterization of a mutant pancreatic eIF-2alpha kinase, PEK, and co-localization with somatostatin in islet delta cells. J Biol Chem 274:5723-30 (1999) doi:10.1074/jbc.274.9.5723
